Reaction: glycyl-tRNA:undecaprenyl-diphospho-N-acetylmuramoyl-(N-acetylglucosamine)-L-alanyl-D-isoglutaminyl-L-lysyl-(glycyl)3-D-alanyl-D-alanine glycyltransferase
KEGG reaction R08778

## Equation
2 Glycyl-tRNA(Gly) + Undecaprenyl-diphospho-N-acetylmuramoyl-(N-acetylglucosamine)-L-alanyl-D-isoglutaminyl-L-lysyl-(glycyl)3-D-alanyl-D-alanine <=> 2 tRNA(Gly) + Undecaprenyl-diphospho-N-acetylmuramoyl-(N-acetylglucosamine)-L-alanyl-D-isoglutaminyl-L-lysyl-(glycyl)5-D-alanyl-D-alanine

## Compounds
* tRNA(Gly) (C01642)
* Glycyl-tRNA(Gly) (C02412, C12H20NO11PR2(C5H8O6PR)n)
* Undecaprenyl-diphospho-N-acetylmuramoyl-(N-acetylglucosamine)-L-alanyl-D-isoglutaminyl-L-lysyl-(glycyl)5-D-alanyl-D-alanine (C05895, C104H172N14O30P2)
* Undecaprenyl-diphospho-N-acetylmuramoyl-(N-acetylglucosamine)-L-alanyl-D-isoglutaminyl-L-lysyl-(glycyl)3-D-alanyl-D-alanine (C17542, C100H166N12O28P2)

## Substrate-product pairs
* tRNA(Gly) / Glycyl-tRNA(Gly) (RC00055)
* Undecaprenyl-diphospho-N-acetylmuramoyl-(N-acetylglucosamine)-L-alanyl-D-isoglutaminyl-L-lysyl-(glycyl)5-D-alanyl-D-alanine / Undecaprenyl-diphospho-N-acetylmuramoyl-(N-acetylglucosamine)-L-alanyl-D-isoglutaminyl-L-lysyl-(glycyl)3-D-alanyl-D-alanine (RC00096)

## Pathways
* Peptidoglycan biosynthesis (map00550)
* Metabolic pathways (map01100)

## Enzymes
* N-acetylmuramoyl-L-alanyl-D-glutamyl-L-lysyl-(N6-triglycine)-D-alanyl-D-alanine-diphosphoundecaprenyl-N-acetylglucosamine:glycine glycyltransferase (EC 2.3.2.18)

## Orthologs
* peptidoglycan pentaglycine glycine transferase (the fourth and fifth glycine) (femB, K11695)

## Comment
* two-step reaction

## Cross-references
* RHEA: 30446
